Organism: Homo sapiens

Receptors in cell-cell communication lists:
- PECAM1 (Platelet endothelial cell adhesion molecule): listed by CellPhoneDB (via LIANA), CellPhoneDB v5, Cellinker (via LIANA), ConnectomeDB2025, LIANA consensus, LRdb, OmniPath ligrecextra, connectomeDB2020; ligand-receptor; plasma membrane ligand; PMID 17580308, 20194726

Ligand: CD177
Protein name: CD177 antigen